# galactitol 2-dehydrogenase / sorbitol dehydrogenase
KEGG ortholog K21620
Symbol: gdh, sorbD
EC: 1.1.1.16, 1.1.1.-

[Reactions catalysed]
- Galactitol + NAD+ <=> D-Tagatose + NADH + H+ (R02928)
- D-Sorbitol + NAD+ <=> D-Fructose + NADH + H+ (R00875)

[Pathways]
- Fructose and mannose metabolism (map00051)
- Galactose metabolism (map00052)
- Metabolic pathways (map01100)

[Functional classification]
- Enzymes > 1. Oxidoreductases > 1.1  Acting on the CH-OH group of donors > 1.1.1  With NAD+ or NADP+ as acceptor > 1.1.1.16  galactitol 2-dehydrogenase

[Cross-references]
- COG: COG1028
- GO: 0047713

[References]
- Wichelecki DJ et al. ATP-binding Cassette (ABC) Transport System Solute-binding Protein-guided Identification of Novel d-Altritol and Galactitol Catabolic Pathways in Agrobacterium tumefaciens C58. J Biol Chem 290:28963-76 (2015) doi:10.1074/jbc.M115.686857
- Jagtap SS et al. Cloning and characterization of a galactitol 2-dehydrogenase from Rhizobium legumenosarum and its application in D-tagatose production. Enzyme Microb Technol 58-59:44-51 (2014) doi:10.1016/j.enzmictec.2014.02.012
